SynGO synapse annotation of Rab5a
Organism: Rattus norvegicus
Type: Gene Ontology causal activity model
Rationale: Colocalisation of recycling SVs labelled by synaptotagmin and Rab5(Q79L) in neurons indicates that SV endocytosis goes through a Rab5-containing endosomal compartment.. Experimental description: Materials and Methods "All constructs were generated from rat (Rattus norvegicus) sequences. Hippocampal cultures were prepared as described (11) and were transfected between 7 and 11 d in vitro (DIV) with the various pHluorin constructs using NeuroMag paramagnetic beads (Oz bi-osciences) according to the supplier's protocol."
Gene products: Rab5a

Annotated activities:
1. activity of Rab5a [cell-based assay, confocal microscopy, over expression analysis: PMID 20956291]
   part of: synaptic vesicle endocytosis (occurs in hippocampal formation) [PMID 20956291]